Organism: Homo sapiens
Category: Metabolite Pathway / Metabolic

Description:
Phosphatidylcholines (PC) are a class of phospholipids that incorporate a phosphocholine headgroup into a diacylglycerol backbone. They are the most abundant phospholipid in eukaryotic cell membranes and has both structural and signalling roles. In eukaryotes, there exist two phosphatidylcholine biosynthesis pathways: the Kennedy pathway and the methylation pathway. The Kennedy pathway begins with the direct phosphorylation of free choline into phosphocholine followed by conversion into CDP-choline and subsequently phosphatidylcholine. It is the major synthesis route in animals. The methylation pathway involves the 3 successive methylations of phosphatidylethanolamine to form phosphatidylcholine. The first reaction of the Kennedy pathway involves the cytosol-localized enzyme choline/ethanolamine kinase catalyzing the conversion of choline into phosphocholine. Second, choline-phosphate cytidylyltransferase, localized to the endoplasmic reticulum membrane, catalyzes the conversion of phosphocholine to CDP-choline. Last, choline/ethanolaminephosphotransferase catalyzes phosphatidylcholine biosynthesis from CDP-choline. It requires either magnesium or manganese ions as cofactors. A parallel Kennedy pathway forms phosphatidylethanolamine from ethanolamine - the only difference being a different enzyme, ethanolamine-phosphate cytidylyltransferase, catalyzing the second step. Phosphatidylethanolamine is also synthesized from phosphatidylserine in the mitochondrial membrane by phosphatidylserine decarboxylase. Phosphatidylethanolamine funnels into the methylation pathway in which phosphatidylethanolamine N-methyltransferase (PEMT) then catalyzes three sequential N-methylation steps to convert phosphatidylethanolamine to phosphatidylcholine. PEMT uses S-adenosyl-L-methionine as a methyl donor.

Reactions and transport:
1. PS(9D3/11M3) => PE(9D3/11M3) + Carbon dioxide; catalyst: Phosphatidylserine decarboxylase proenzyme (PISD)
2. PE(9D3/11M3) + S-Adenosylmethionine => S-Adenosylhomocysteine + PE-NMe(9D3/11M3); catalyst: Phosphatidylethanolamine N-methyltransferase (PEMT)
3. PE-NMe(9D3/11M3) + S-Adenosylmethionine => S-Adenosylhomocysteine + PE-NMe2(9D3/11M3); catalyst: Phosphatidylethanolamine N-methyltransferase (PEMT); EC 2.1.1.71
4. S-Adenosylmethionine + PE-NMe2(9D3/11M3) => S-Adenosylhomocysteine + PC(9D3/11M3); catalyst: Phosphatidylethanolamine N-methyltransferase (PEMT); EC 2.1.1.71
5. Ethanolamine + Adenosine triphosphate => Adenosine diphosphate + Hydrogen Ion + O-Phosphoethanolamine; catalyst: Choline kinase alpha (CHKA); EC 2.7.1.82
6. Cytidine triphosphate + O-Phosphoethanolamine => CDP-Ethanolamine + Pyrophosphate; catalyst: Ethanolamine-phosphate cytidylyltransferase (PCYT2); EC 2.7.7.14
7. DG(9D3/11M3/0:0) + CDP-Ethanolamine => Cytidine monophosphate + PE(9D3/11M3); catalyst: Choline/ethanolaminephosphotransferase 1 (CEPT1)
8. Choline + Adenosine triphosphate => Adenosine diphosphate + Phosphorylcholine; catalyst: Choline kinase alpha (CHKA)
9. Cytidine triphosphate + Phosphorylcholine => CDP-Choline + Pyrophosphate; catalyst: Choline-phosphate cytidylyltransferase A (PCYT1A); EC 2.7.7.15
10. DG(9D3/11M3/0:0) + CDP-Choline => Cytidine monophosphate + PC(9D3/11M3) + Hydrogen Ion; catalyst: Choline/ethanolaminephosphotransferase 1 (CEPT1)

Proteins:
Phosphatidylethanolamine N-methyltransferase (PEMT, Q9UBM1); Phosphatidylserine decarboxylase proenzyme (PISD, Q9UG56); Ethanolamine-phosphate cytidylyltransferase (PCYT2, Q99447); Choline/ethanolaminephosphotransferase 1 (CEPT1, Q9Y6K0); Choline kinase alpha (CHKA, P35790); Choline-phosphate cytidylyltransferase A (PCYT1A, P49585)

Metabolites:
Adenosine diphosphate; Adenosine triphosphate; CDP-Choline; CDP-Ethanolamine; Carbon dioxide; Choline; Cytidine monophosphate; Cytidine triphosphate; DG(9D3/11M3/0:0); Ethanolamine; Hydrogen Ion; O-Phosphoethanolamine; PC(9D3/11M3); PE(9D3/11M3); PE-NMe(9D3/11M3); PE-NMe2(9D3/11M3); PS(9D3/11M3); Phosphorylcholine; Pyrophosphate; S-Adenosylhomocysteine; S-Adenosylmethionine

References:
PMID 19915674, PMID 22791820, PMID 10893425, PMID 24387990, PMID 24387991, PMID 7918629, PMID 9083101, PMID 14702039

Pathway: Phosphatidylcholine Biosynthesis PC(9D3/11M3) (SMP0030273, PW031155)